Pathway figure: Schematic illustration of BAP31 regulating superoxide anion production and neuroinflammation in microglia
Paper: Regulation of Superoxide by BAP31 through Its Effect on p22phox and Keap1/Nrf2/HO-1 Signaling Pathway in Microglia. Xia Liu, et al. Oxid Med Cell Longev. 2021;2021:1457089. PMC7969104, F11
Candidate Homo sapiens genes, from OCR of the figure and alias matching: IRF6, BCAP31, IL18, TNF, MAGEE1

Caption: A schematic illustration of BAP31 regulating superoxide anion production and neuroinflammation in microglia. BAP31 deficiency upregulates LPS-induced superoxide anion and hydrogen peroxide production through p22phox and the keap1/Nrf2/HO-1 signaling pathway, excess superoxide anion, and hydrogen peroxide cooperate with inflammatory cytokine to induce the damage and death of neurons.
